Progesterone
Gallus gallus, Comparative Toxicogenomics Database, MeSH D011374

Progesterone results in increased expression of mRNA:
- AVD, ESR1, LYZ, OVAL, PGR, SPINK7 (PMID 21715713)

Interactions in context:
- [Diethylstilbestrol co-treated with Progesterone] results in increased expression of AVD mRNA (PMID 21715713)
- BMP6 protein results in increased secretion of Progesterone (PMID 17660239)
- [Progesterone co-treated with Diethylstilbestrol] results in increased expression of ESR1 mRNA (PMID 21715713)
- AICA ribonucleotide affects the reaction [FSHB protein results in increased secretion of Progesterone] (PMID 16837613)
- FSHB protein results in increased secretion of Progesterone (PMID 16837613)
- ID2 protein promotes the reaction [FSHB protein results in increased abundance of Progesterone] (PMID 18325989)
- LHB protein promotes the reaction [ID2 protein promotes the reaction [FSHB protein results in increased abundance of Progesterone]] (PMID 18325989)
- PRKAA1 protein affects the reaction [AICA ribonucleotide affects the reaction [FSHB protein results in increased secretion of Progesterone]] (PMID 16837613)
- U 0126 promotes the reaction [FSHB protein results in increased secretion of Progesterone] (PMID 16837613)
- GH protein results in increased abundance of Progesterone (PMID 22142535)
- AICA ribonucleotide affects the reaction [IGF1 protein results in increased secretion of Progesterone] (PMID 17478073)
- IGF1 protein results in increased secretion of Progesterone (PMID 17478073)
- PRKAA2 protein promotes the reaction [AICA ribonucleotide affects the reaction [IGF1 protein results in increased secretion of Progesterone]] (PMID 17478073)
- [Diethylstilbestrol co-treated with Progesterone] results in increased expression of LYZ mRNA (PMID 21715713)
- [Diethylstilbestrol co-treated with Progesterone] results in increased expression of OVAL mRNA (PMID 21715713)
- 2,2-(2-chlorophenyl-4'-chlorophenyl)-1,1-dichloroethene inhibits the reaction [Progesterone binds to PGR protein] (PMID 2053848)
- Mercury inhibits the reaction [Progesterone binds to PGR protein] (PMID 2053848)
- Progesterone binds to and results in increased activity of PGR protein (PMID 1544902)
- [Progesterone co-treated with Diethylstilbestrol] results in increased expression of PGR mRNA (PMID 21715713)
- Toxaphene inhibits the reaction [Progesterone binds to PGR protein] (PMID 2053848)
- [Progesterone co-treated with Diethylstilbestrol] results in increased expression of SPINK7 mRNA (PMID 21715713)
